Organism: Stenotrophomonas maltophilia (strain K279a)

Sub-pathway: dimethylallyl diphosphate from (2E)-4-hydroxy-3-methylbutenyl diphosphate
Step 1 of 1: 4-hydroxy-3-methylbut-2-enyl diphosphate reductase, gene ispH (Smlt1342), UniProt B2FU83, EC 1.17.7.4
  isopentenyl diphosphate + 2 oxidized [2Fe-2S]-[ferredoxin] + H2O = (2E)-4-hydroxy-3-methylbut-2-enyl diphosphate + 2 reduced [2Fe-2S]-[ferredoxin] + 2 H(+) [RHEA:24488]
  dimethylallyl diphosphate + 2 oxidized [2Fe-2S]-[ferredoxin] + H2O = (2E)-4-hydroxy-3-methylbut-2-enyl diphosphate + 2 reduced [2Fe-2S]-[ferredoxin] + 2 H(+) [RHEA:24825]
  Cofactors: [4Fe-4S] cluster
  Function: Catalyzes the conversion of 1-hydroxy-2-methyl-2-(E)-butenyl 4-diphosphate (HMBPP) into a mixture of isopentenyl diphosphate (IPP) and dimethylallyl diphosphate (DMAPP). Acts in the terminal step of the DOXP/MEP pathway for isoprenoid precursor biosynthesis.
  Evidence for the pathway: by sequence model

Pathway: dimethylallyl diphosphate biosynthesis (isoprenoid biosynthesis) in Stenotrophomonas maltophilia (strain K279a).
